# D-arabinitol 2-dehydrogenase
EC 1.1.1.250
Class: Oxidoreductases > Acting on the CH-OH group of donors > With NAD+ or NADP+ as acceptor
Systematic name: D-arabinitol:NAD+ 2-oxidoreductase (D-ribulose-forming)
Also called: D-arabinitol 2-dehydrogenase (ribulose-forming)

[Reaction]
  D-arabinitol + NAD+ = D-ribulose + NADH + H+

[Reactions in KEGG]
  D-Arabitol + NAD+ <=> D-Ribulose + NADH + H+ (R07134)

[Substrates]
  D-arabinitol; NAD+

[Products]
  D-ribulose; NADH; H+

[Pathways]
  Pentose and glucuronate interconversions (map00040)
  Metabolic pathways (map01100)

[Orthologs]
  D-arabinitol 2-dehydrogenase (ARD, K17738)

[History]
  EC 1.1.1.250 created 1999

[References]
  Wong B et al. D-arabitol metabolism in Candida albicans: studies of the biosynthetic pathway and the gene that encodes NAD-dependent D-arabitol dehydrogenase. J Bacteriol 175:6314-20 (1993) PMID:8407803
  Quong MW et al. Identification, purification, and characterization of a D-arabinitol-specific dehydrogenase from Candida tropicalis. Biochem Biophys Res Commun 196:1323-9 (1993) PMID:8250887
